Relations of Homo sapiens KLRF1 in Comparative Toxicogenomics Database, through Pathway Commons

KLRF1 is affected by 2,3,7,8-tetrachlorodibenzodioxine [PMID 17101203]; Arsenic [PMID 18414638]; aflatoxin B1 [PMID 27153756]; benzo[a]pyrene [PMID 27901495]; choline [PMID 17616785]; lipopolysaccharide [PMID 18192897]; methylarsonous acid [PMID 18448484]; nickel atom [PMID 23195993]; paracetamol [PMID 17093179]; simvastatin [PMID 18192897]; sodium arsenite [PMID 18448484].